Organism: Salmonella paratyphi C (strain RKS4594)

Member: Thymidylate synthase, gene thyA (SPC_3059), UniProt C0PXI9, EC 2.1.1.45
  dUMP + (6R)-5,10-methylene-5,6,7,8-tetrahydrofolate = 7,8-dihydrofolate + dTMP [RHEA:12104]
  Location: Cytoplasm
  Function: Catalyzes the reductive methylation of 2'-deoxyuridine-5'-monophosphate (dUMP) to 2'-deoxythymidine-5'-monophosphate (dTMP) while utilizing 5,10-methylenetetrahydrofolate (mTHF) as the methyl donor and reductant in the reaction, yielding dihydrofolate (DHF) as a by-product. This enzymatic reaction provides an intracellular de novo source of dTMP, an essential precursor for DNA biosynthesis.
  Evidence for the pathway: by sequence model

Pathway: dTTP biosynthesis (pyrimidine metabolism) in Salmonella paratyphi C (strain RKS4594).
